# acyl-CoA ligase
KEGG ortholog K28587
Symbol: EASD
EC: 6.2.1.-
